Menaquinone biosynthesis in Mycobacterium leprae (strain Br4923)

Class: Quinol/quinone metabolism

Member: 2-succinyl-5-enolpyruvyl-6-hydroxy-3-cyclohexene-1-carboxylate synthase, gene menD (MLBr02270), UniProt B8ZSY2, EC 2.2.1.9
  isochorismate + 2-oxoglutarate + H(+) = 5-enolpyruvoyl-6-hydroxy-2-succinyl-cyclohex-3-ene-1-carboxylate + CO2 [RHEA:25593]
  Cofactors: Mg(2+), Mn(2+), thiamine diphosphate
  Evidence for the pathway: by sequence model
